NtrC - Shewanellaceae
Shewanellaceae, RegPrecise 3

Biological process: Nitrogen assimilation
Effector: Phosphorylated NtrB, signal histidine kinase
Regulator family: Fis
Regulator type: Transcription factor
Regulation mode: activator
Genomes: Shewanella sp MR-4 (7 genes); Shewanella sp MR-7 (7 genes); Shewanella sp ANA-3 (7 genes); Shewanella oneidensis MR-1 (6 genes); Shewanella piezotolerans WP3 (5 genes); Shewanella denitrificans OS217 (5 genes); Shewanella frigidimarina NCIMB 400 (5 genes); Shewanella putrefaciens CN-32 (6 genes); Shewanella loihica PV-4 (5 genes); Shewanella baltica OS155 (7 genes); Shewanella amazonensis SB2B (5 genes); Shewanella sp W3-18-1 (6 genes); Shewanella woodyi ATCC 51908 (7 genes); Shewanella pealeana ATCC 700345 (5 genes); Shewanella sediminis HAW-EB3 (5 genes); Shewanella halifaxensis HAW-EB4 (5 genes)
Most common sites: TGCACCAAATCGGTGCA, TGCACAAGTCTGGTGCA, TGCAACATAATGGTGCA, CGCACCAAATCGGGGCG, TGCACCATCACAGCGCA, TGCACTAAAATGGTGTT

Regulated gene orthologs, most conserved first:
- glnB (nitrogen regulatory protein P-II 1): 16 of 16 genomes (Shewmr4_3362, Shewmr7_0591, Shewana3_3532, SO_0761, swp_3956, Sden_2905, Sfri_0623, Sputcn32_3241, Shew_0846, Sbal_0797, Sama_0650, Sputw3181_0700, Swoo_0979, Spea_0833, Ssed_0933, Shal_0888)
- amtB (ammonium transporter): 16 of 16 genomes (Shewmr4_3361, Shewmr7_0592, Shewana3_3531, SO_0760, swp_3955, Sden_2904, Sfri_0624, Sputcn32_3240, Shew_0847, Sbal_0798, Sama_0651, Sputw3181_0701, Swoo_0980, Spea_0834, Ssed_0934, Shal_0889)
- ntrB (nitrogen regulation protein): 16 of 16 genomes (Shewmr4_0258, Shewmr7_3763, Shewana3_0259, SO_4471, swp_0250, Sden_3457, Sfri_0321, Sputcn32_0372, Shew_3560, Sbal_0267, Sama_3426, Sputw3181_0222, Swoo_4650, Spea_3929, Ssed_0283, Shal_0342)
- ntrC (nitrogen regulation protein NR(I)): 16 of 16 genomes (Shewmr4_0257, Shewmr7_3764, Shewana3_0258, SO_4472, swp_0249, Sden_3458, Sfri_0320, Sputcn32_0371, Shew_3561, Sbal_0266, Sama_3427, Sputw3181_0221, Swoo_4651, Spea_3930, Ssed_0282, Shal_0341)
- glnA (glutamine synthetase, type I): 16 of 16 genomes (Shewmr4_0305, Shewmr7_3719, Shewana3_0300, SO_4410, swp_0268, Sden_3454, Sfri_0325, Sputcn32_0412, Shew_3554, Sbal_0306, Sama_3416, Sputw3181_0266, Swoo_4643, Spea_3916, Ssed_0292, Shal_0353)
- glnK2 (nitrogen regulatory protein P-II): 8 of 16 genomes (Shewmr4_3159, Shewmr7_0808, Shewana3_0779, SO_3819, Sputcn32_0815, Sbal_0707, Sputw3181_3358, Swoo_1181)
- amtB2 (ammonium transporter): 5 of 16 genomes (Shewmr4_3160, Shewmr7_0807, Shewana3_0778, Sbal_0706, Swoo_1182)
